Increase, Cell membrane depolarization leads to Increase, Opening of voltage-dependent calcium channel
Key event relationship 1746, AOP-Wiki
Upstream event: Increase, Cell membrane depolarization
Downstream event: Increase, Opening of voltage-dependent calcium channel

Part of:
- Sulfonylureareceptor binding leading to mortality (AOP 361)